One subsystem of iNF517, a genome-scale metabolic model of Lactococcus lactis subsp. cremoris MG1363: 1 reaction.

reaction | equation | compartment | EC | gene rule | PMID
Ammomnium proton dissociation | H+ + Ammonia ⇌ Ammonium | cytosol | - | - | -

Subsystem: Other